Organism: Homo sapiens

Regulation collected from pathway and interaction resources:
- MYC (Myc proto-oncogene protein) activates [this gene product] [SPIKE; PMID 17093053]
- PRKCE (Protein kinase C epsilon type) inhibits [this gene product] [PhosphoSite, SIGNOR, iPTMnet; PMID 16229809]
- PRKCZ (Protein kinase C zeta type) inhibits [this gene product] [PhosphoSite, SIGNOR, iPTMnet; PMID 16229809]
- AR (Androgen receptor) regulates transcription of [this gene product] [HTRIdb; PMID 20610535]
- FOXP3 (Forkhead box protein P3) regulates transcription of [this gene product] [HTRIdb; PMID 20554955]
- Phosphorylation at Ser59 by PRKCE [PhosphoSite, SIGNOR; PMID 16229809]; PRKCZ [PhosphoSite, SIGNOR; PMID 16229809]
- Phosphorylation at Ser103 by PRKCE [PhosphoSite]; PRKCZ [PhosphoSite]
- Binding partners, no direction known: IGSF21 [HPRD, SPIKE; PMID 16169070, 17145710]

Intercellular roles and location: intracellular

Target: NREP
Identifier: Q16612
Protein name: Neuronal regeneration-related protein